MNXR154417: reaction in the MetaNetX namespace

Reaction: Adenosyl-cobyrate + ADP + L-glutamate + phosphate = Adenosyl-cobyrinate a,c-diamide + L-glutamine + ATP + H2O
Not balanced or not checked.
Compounds:
- Adenosyl-cobyrate (MNXM1092505; biggM:acb)
- ADP (MNXM40333; chebi:456216), C10H12N5O10P2, charge -3, SMILES NC1=NC=NC2=C1N=CN2[C@@H]1O[C@H](COP(=O)([O-])OP(=O)([O-])[O-])[C@@H](O)[C@H]1O
- L-glutamate (MNXM741173; chebi:29985), C5H8NO4, charge -1, SMILES [NH3+][C@@H](CCC(=O)[O-])C(=O)[O-]
- phosphate (MNXM9; chebi:43474), HO4P, charge -2, SMILES [H]OP(=O)([O-])[O-]
- Adenosyl-cobyrinate a,c-diamide (MNXM1092506; biggM:acbda)
- L-glutamine (MNXM37; chebi:58359), C5H10N2O3, charge 0, SMILES NC(=O)CC[C@H]([NH3+])C(=O)[O-]
- ATP (MNXM3; chebi:30616), C10H12N5O13P3, charge -4, SMILES NC1=NC=NC2=C1N=CN2[C@@H]1O[C@H](COP(=O)([O-])OP(=O)([O-])OP(=O)([O-])[O-])[C@@H](O)[C@H]1O
- H2O (WATER; mnx:WATER), H2O, charge 0, SMILES [H]O[H]

The same reaction in each source database:
- BiGG ADCYRSE: ADP C10H12N5O10P2 + L-Glutamate + Phosphate + Adenosyl-cobyrate = ATP C10H12N5O13P3 + L-Glutamine + H2O H2O + Adenosyl-cobyrinate a,c-diamide
